Elacytarabine (USAN/INN)
KEGG drug D09712

Properties
Formula: C27H45N3O6
Exact mass: 507.3308
Mol weight: 507.66

Efficacy
Antineoplastic, Antimetabolite

Class
Antineoplastic
DG02018  Antimetabolite
DG01958  Nucleic acid derivative, antineoplastic
DG01439  Arabinofuranosyl type antineoplastic

Classification
Drug groups > Antineoplastic > DG02018  Antimetabolite > DG01958  Nucleic acid derivative, antineoplastic > DG01439  Arabinofuranosyl type antineoplastic

Comment
Elacytarabine is lipophilic 5'-elaidic acid ester of Cytarabine
arabinofuranosyl derivative

Cross-references
CAS: 188181-42-2
PubChem: 124490452
LigandBox: D09712
